3-((3-trifluoromethyl)phenyl)-5-((3-carboxyphenyl)methylene)-2-thioxo-4-thiazolidinone
Bos taurus, Comparative Toxicogenomics Database, MeSH C482900

3-((3-trifluoromethyl)phenyl)-5-((3-carboxyphenyl)methylene)-2-thioxo-4-thiazolidinone results in decreased activity of protein:
- CFTR (PMID 15371258)
